Relations of Homo sapiens ACACB in Recon X, through Pathway Commons
The pairs below are inferred automatically from reactions and complexes. Any citations are for those, not for the pair itself.

ACACB catalyses a step that follows the step catalysed by AACS [PMID 10843999, 12623130]; ACAA2 [PMID 7649996, 7775433, 7923814, 9469587, 9568246, 9819701 and 11 more]; ACADM [PMID 2565344, 3035565, 9819701, 10677481, 20195903, 20490924]; ACADS [PMID 2565344, 3035565, 10677481, 20195903, 20490924]; ACADVL [PMID 10677481, 20195903, 20490924]; ACAT1 [PMID 676035, 5725512, 10677481, 17371050, 20952656]; ACAT2 [PMID 15733928, 20952656]; ACLY [PMID 2295639, 20952656, 22718913]; ACOT12 [PMID 238571, 2901103, 10843999, 14086739]; ACSS1 [PMID 4326157, 10677481, 11150295, 20952656]; ACSS2 [PMID 10843999, 12623130, 20952656]; ADH1A [PMID 10677481]; ADH1B [PMID 10677481]; ADH1C [PMID 10677481]; ADH4 [PMID 10677481]; ADH5 [PMID 10677481]; ADH6 [PMID 10677481]; ADH7 [PMID 10677481]; ALDH6A1 [PMID 1527093, 6418146, 10677481, 10947204, 20952656]; CA1 [PMID 7574487, 11101628, 11172051, 11676494, 14600151]; CA12 [PMID 7574487, 11101628, 11172051, 11676494, 14600151]; CA13 [PMID 7574487, 11101628, 11172051, 11676494, 14600151]; CA2 [PMID 7574487, 11101628, 11172051, 11676494, 14600151]; CA3 [PMID 7574487, 11101628, 11172051, 11676494, 14600151]; CA4 [PMID 7574487, 11101628, 11172051, 11676494, 14600151].
ACACB catalyses a step that follows the step catalysed by CA5A [PMID 10677481, 10677517]; CA5B [PMID 10677481, 10677517]; CA7 [PMID 7574487, 11101628, 11172051, 11676494, 14600151]; CA9 [PMID 7574487, 11101628, 11172051, 11676494, 14600151]; CHAT [PMID 10861222]; CRAT [PMID 3759988, 10677481]; DLD [PMID 10677481, 12372595, 16436377]; ECHS1 [PMID 10677481, 20195903, 20490924]; ENPP1 [PMID 1121274, 1679347, 3194209, 6378901, 8241273, 10677481]; FASN [PMID 11756679, 15507492]; GCAT [PMID 10677481, 10712613]; HADH [PMID 10677481, 20195903, 20490924]; HADHB [PMID 7649996, 7775433, 7923814, 9469587, 9568246, 9819701 and 10 more]; HMGCL [PMID 8027038, 10677481, 11129331, 20952656]; MCCC1 [PMID 7059658, 10677481, 11181649, 11406611]; MCCC2 [PMID 7059658, 10677481, 11181649, 11406611]; NAGS [PMID 7126172, 8898873, 10677481, 12459178, 12594532]; PANK1 [PMID 1121274, 1679347, 3194209, 6378901, 8241273, 10677481]; PANK2 [PMID 1121274, 1679347, 3194209, 6378901, 8241273, 10677481]; PANK3 [PMID 1121274, 1679347, 3194209, 6378901, 8241273, 10677481]; PANK4 [PMID 1121274, 1679347, 3194209, 6378901, 8241273, 10677481]; PDHA1 [PMID 10677481, 12372595, 16436377]; PDHA2 [PMID 10677481, 12372595, 16436377]; PDHB [PMID 10677481, 12372595, 16436377]; PDHX [PMID 10677481, 12372595, 16436377].
ACACB catalyses a step that follows the step catalysed by RRM1 [PMID 14722772]; RRM2 [PMID 14722772]; RRM2B [PMID 14722772]; SLC11A2 [PMID 11076394, 11076396, 14579113]; SLC13A3 [PMID 11076394, 11076396, 14579113]; SLC33A1 [PMID 12739170]; SLC4A1 [PMID 11302728, 12027221, 14722772]; SLC4A10 [PMID 14722772, 20952656]; SLC4A2 [PMID 11302728, 12027221, 14722772]; SLC4A7 [PMID 10993873, 11875267, 14722772]; SLC4A8 [PMID 11133997, 14722772, 20952656]; SLC4A9 [PMID 11302728, 12027221, 14722772]; SLC7A9 [PMID 11076394, 11076396, 14579113]; SLCO1A2 [PMID 8787677, 9007731, 9334206, 12507753]; SLCO1B1 [PMID 9007731, 9334206, 10358072, 12507753]; SLCO1C1 [PMID 9007731, 9334206, 12507753]; SLCO2A1 [PMID 8787677, 9334206, 12507753]; SLCO2B1 [PMID 9007731, 9334206, 12507753]; SLCO3A1 [PMID 8787677, 9007731, 9334206, 12507753]; SLCO4A1 [PMID 8787677, 9007731, 9334206, 12507753].
ACACB catalyses a step that precedes the step catalysed by CPT1A [PMID 12651823, 18192268]; CPT1B [PMID 12651823, 18192268]; CPT1C [PMID 12651823, 18192268]; CPT2 [PMID 12651823, 18192268]; ELOVL4 [PMID 11138005, 15189125, 18329855, 20952656]; FASN [PMID 2669958, 7567999, 11756679, 15507492, 20952656]; MCAT [PMID 10677481, 12882974]; MLYCD [PMID 10455107, 10677481, 12123667, 12955715, 20952656]; SPR [PMID 1735445, 1988962, 2355017, 6361812, 7892212, 10677481].
ACACB controls consumption of acetyl-CoA(4-) [PMID 10677481, 20952656]; hydrogencarbonate [PMID 10677481, 20952656].
ACACB controls production of malonyl-CoA(5-) [PMID 10677481, 20952656].
ACACB is in a complex with ACACA.